Inactivation of the PTEN/FOXO1 pathway promotes aberrant activation of the AR in prostate cancer
Modulation of Androgen Receptor by FOXA1 and FOXO1 Factors in Prostate Cancer. Yu Zhao, et al. Int J Biol Sci. 2014;10(6):614-619. PMC4062954, Figure 2

Inactivation of the PTEN/FOXO1 pathway promotes aberrant activation of the AR in prostate cancer. Left, in PTEN positive PCa cells, AKT is inactivated and FOXO1 cannot be phosphorylated by AKT. As a result, the unphosphorylated FOXO1 remains in the nucleus and binds directly to the TAU5 domain of AR, thereby inhibiting androgen-dependent and independent activation of the AR. Right, in PTEN-inactivated PCa cells, activation of AKT leads to FOXO1 phosphorylation and nuclear exclusion, which permits the interaction of AR with coactivators including p160 family proteins such as p160 and p300, thereby favoring androgen-dependent and independent activation of the AR in PCa cells.

Possible Mus musculus genes, matched automatically to the figure's text: Pten, Foxo1, 106821731
